MNXR206868: reaction in the MetaNetX namespace

Reaction: diglyceride (MNXM1560580) + Sm (D18:1/21:0), Sphingomyelin (MNXM1560755) = N-acylsphingosine (MNXM1563937) + Phosphatidylcholine (MNXM1564056)
Not balanced or not checked.

The same reaction in each source database:
- VMH SMS10: Phosphatidylcholine + N-acylsphingosine => diglyceride + Sm (D18:1/21:0), Sphingomyelin
